Automatic matches of the figure's words to Homo sapiens gene names (unchecked): CCAT1, HMGA2, NDUFA13

Caption: Diagram of the crosstalk between HepG2 cells and TAMs-like macrophages. Over-expression of HMGA2 significantly promoted the proliferation, migration, and invasion of HepG2 cells and increased the secretion of CSF1, which could accelerate the migration of TAMs-Mφs. Moreover, the recruited TAMs-Mφs could promote the HCC progression by activating the CCAT1/let-7b/HMGA2 signaling pathway.
Paper: Tumor-Linked Macrophages Promote HCC Development by Mediating the CCAT1/Let-7b/HMGA2 Signaling Pathway. Liang Deng, et al. Onco Targets Ther. 2020;13:12829-12843. PMC7751845, F8
Pathway figure: Crosstalk between HepG2 cells and TAMs-like macrophages
